# RANBPM-SMP1 complex

Organism: Homo sapiens

## Subunits
Ran-binding protein 9 (RANBP9, UniProt Q96S59). May act as an adapter protein to couple membrane receptors to intracellular signaling pathways. May be involved in signaling of ITGB2/LFA-1 and other integrins. Enhances HGF-MET signaling by recruiting Sos and activating the Ras pathway. Involved in activation of androgen and glucocorticoid receptor in the presence of their cognate hormones. Stabilizes TP73 isoform Alpha, probably by inhibiting its ubiquitination, and increases its proapoptotic activity. Inhibits the kinase activity of DYRK1A and DYRK1B. Inhibits FMR1 binding to RNA
Transmembrane protein 50A (TMEM50A, UniProt O95807)